Organism: Homo sapiens

Complexes listed under this subunit:
[this subunit] x2 [PDB; PDB:7zjf]
[this subunit], HJV [PDB; PDB:6z3l]
[this subunit], RGMA [PDB; PDB:6z3g]
[this subunit] x2, RGMB x2 [PDB; PDB:6z3h, PDB:6z3j]
[this subunit] x2, TWSG1 x2 [PDB; PDB:8bwn, PDB:8bwl, PDB:8bwm]

Subunit: GDF5